AMPK inhibits chREBP transcriptional activation activity
Signed pathway graph from Reactome. Organism: Homo sapiens.

- AMP activates or gives rise to (+) AMPK heterotrimer:AMP
- AMP inhibits (-) MLXIPL
- AMPK heterotrimer (inactive) activates or gives rise to (+) AMPK heterotrimer:AMP
- AMPK heterotrimer:AMP activates or gives rise to (+) Activated AMPK heterotrimer
- STK11 activates or gives rise to (+) Activated AMPK heterotrimer
- Activated AMPK heterotrimer activates or gives rise to (+) MLXIPL

Genes (2): MLXIPL, STK11